Automatic matches of the figure's words to Homo sapiens gene names (unchecked): BRAF, STAT3, ELK1

Caption: Signaling pathways in melanoma.Notes: Oncoprotein Ras activates both the MAPK and PI3K/Akt survival pathways. Ras can stimulate BRAF activity, which in turn, activates MEK and ERK1/2. Ras also activates PI3K, which catalyzes PIP2 into PIP3. PIP3 increases Akt activity via PDK. Both Akt and ERK1/2 act on the mitochondrial apoptosis signaling pathway and mTORC1. Akt also targets VEGF and NF-kB. ERK1/2 can also activate STAT3 and other transcriptional factors, such as MNK1/2, MSK1/2, ELK, ETS, RSK, PPAR, ELK1, and ETS.Abbreviations: Akt, protein kinase B; Bcl-2, B cell lymphoma protein 2; Bcl-XL, B cell lymphoma protein extra large; BRAF, v-Raf murine sarcoma viral oncogene homolog B1; ELK1, member of the E-twenty-six transcriptional family; ERK, extracellular signal-regulated kinase; ETS, E-twenty-six (transcriptional family); MAPK, mitogen-activated protein kinase; MEK, MAPK kinase; MNK1, 2, MAPK-interacting kinases 1, 2; MSK1, 2, stress-activated kinases 1, 2; mTORC1, mammalian target of rapamycin complex 1; NF-kB, nuclear factor-kappaB; PI3K, phosphoinositide 3-kinase; PIP2, phosphatidylinositol-4,5-bisphosphate; PIP3, phosphatidylinositol-3,4,5-trisphosphate; PDK, putative 3-phosphoinositide-dependent kinase; PPAR, peroxisome-proliferator-activated receptor; Ras, rat sarcoma protein (subfamily of small GTPases); RSK, 90-kDa ribosomal S6 protein kinase; STAT3, signal transducer and activator of transcription 3; VEGF, vascular endothelial growth factor.
Paper: Applications of nanotechnology for melanoma treatment, diagnosis, and theranostics. Jiezhong Chen, et al. Int J Nanomedicine. 2013;8:2677-2688. PMC3728269, F1
Pathway figure: Signaling pathways in melanoma.Notes: Oncoprotein Ras activates both the MAPK and PI3K/Akt survival pathways
